NOL3 (nucleolar protein 3 (apoptosis repressor with CARD domain))
Signalling relations curated in SPIKE. Organism: Homo sapiens.

- Upstream: CK2 activates (+) NOL3 by phosphorylation [Li 2002, PMID 12191471]
- Downstream: NOL3 inhibits (-) secondary DISC by physical interaction, acting on FADD [Nam 2004, PMID 15383280]
- Downstream: NOL3 inhibits (-) DISC by physical interaction, acting on FAS [Nam 2004, PMID 15383280]
- Downstream: NOL3 activates (+) BAX by physical interaction [Nam 2004, PMID 15383280]
- Interacts with: TFPT (IP) [PMID 16189514]; PACSIN3 (Y2H) [PMID 17145710, 17353931]; VASP (IP) [PMID 16189514]; PNKP (Y2H) [PMID 17145710, 17353931]; ETNK2 (IP) [PMID 16189514]; CASP2 (IP) [PMID 16189514]; NIF3L1 (IP) [PMID 16189514, 16713569]; NOL3 (Y2H) [PMID 16189514]; NOL3 (Y2H) [PMID 16189514]; SIRPA (IP) [PMID 16189514]